S-adenosyl-L-methionine biosynthesis in Staphylococcus saprophyticus subsp. saprophyticus (strain ATCC 15305 / DSM 20229 / NCIMB 8711 / NCTC 7292 / S-41)

Class: Amino-acid biosynthesis

Sub-pathway: S-adenosyl-L-methionine from L-methionine
Step 1 of 1: S-adenosylmethionine synthase, gene metK (SSP0976), UniProt Q49YL6, EC 2.5.1.6
  L-methionine + ATP + H2O = S-adenosyl-L-methionine + phosphate + diphosphate [RHEA:21080]
  Cofactors: Mg(2+), K(+)
  Location: Cytoplasm
  Evidence for the pathway: by sequence model
